BioModels MODEL3632127506: Jablonsky2008_kinetic_model_of_dimeric_PSII (part 15 of 15)

Publication: PMID 18845578

This is a kinetic model of the dimeric photosystem II (PSII).
The model has partially based on the earlier model used for simulation of the flash-induced period-four damped oscillation of oxygen evolution and chlorophyll fluorescence (Jablonsky J and Lazar D (2008) Biophys J, 94: 2725-2736 pubmedID: 18178650 ). For short description of reactions and initial concentrations, see the notes in the model file. For explanation of the value of the rate constants, see: Lazar D (2003) J. theor. Biol. 220:469-503 pubmedID: 12623282 ; Jablonsky J and Lazar D, 2008 Biophys J, 94: 2725-2736 pubmedID: 18178650 and Jablonsky, Susila and Lazar, 2008, DOI: 10.1093/bioinformatics/btn530 pubmedID: 18845578 ).
In this model the hypothetic cooperation in the water splitting is considered as the cross-backward-oxidation of the P680 (in the PSII which is already in the S2-state) by [YZoxS1] (in the PSII in which the S1-S2 transition is not finished). The cooperation (between compartment1 = 1st PSII and compartment2 = 2nd PSII) is the best explanation of the second turnover of PSII induced by short flashes which is available now. We concluded that the double turnover of the PSII induced by short flashes is caused either by the cooperation in the water splitting or our knowledge of the main pathway of the electron transport through the PSII is incomplete and besides D1-Y161, other cofactor which enables oxidation of the special chlorophyll pair (P680), e.g., L-Y34, must be considered.
The oxygen signal in the model is defined as a maximum of the sum of concentrations of the model forms in the iS3Yp-state (handled in MATLAB). This version of model cannot be used for simulation of the chlorophyll fluorescence because for simplicity the reactions behind the loss of excited state are not considered.
The meaning of the particular letters in the model is as follows: P – P680 (special chlorophyll pair), H – pheophytin, A – QA (the first quinone electron acceptor), B – QB (the second quinone electron acceptor), PQ – oxidized plastoquinone molecules in the PQ pool, PQH – reduced and protonated PQ molecules in the PQ pool, Y/Yp – reduced/oxidized state of tyrosine 161-D1, YD/YDox – reduced/oxidized state of tyrosine 160-D2, Sn (n = 0, 1, 2, 3) – the S-states of oxygen evolving complex (OEC), iSn (n = 0, 1, 2, 3) – the intermediate S-states of OEC.
All reactions describing electron transport through PSII entered into the model are assumed to be first order reactions with respect to one reactant and are defined as mass action reactions. Cooperation between photosystem II within dimer in the water splitting is described by the second order kinetics. This approach shows that the second order kinetics used for description of oxidation of the tyrosine D1-Y161 in the multi-units PSII model can be in this case justified.
two compartments => two photosystems II connected by cooperation in the water splitting
initial conditions:
S1=100%,
YDox=89%
PHABm = 0.25
PHAB = 0.75
list of reactions (compartments 1 and 2):
R1-R144 ... excitation
R145- R180... charge separation_open
R181- R216... charge separation_closed
R217-R324 ... charge stabilisation
R325-R360 ... recombination PpHm (P680+pheophytin-)
R361-R396... recombination PpAm (P680+QA-)
R397-R399 ... recombination S2Am (S2-state of OEC and QA-)
R400-R471 ... electron transfer from QA to QB
R472-R543 ... electron transfer from QA to QB-
R544-R687 ... exchange of double reduced QB by free plastoquinone molecule from the PQ pool
R688 ... Ox/red PQ and PQH
R689-R700 ... reduction of Pp by Yz in S0
R701-R712 ... reduction of Pp by Yz in S1
R713-R724 ... reduction of Pp by Yz in S2
R725-R736 ... reduction of Pp by Yz in S3
R737-R784 ... formation of the intermediated S-states iS0,1,2, 3
R785-R832 ... electron donation from OEC to YZox during the S0->S1, S1->S2, S2->S3, S3->S0 transitions (Kok cycle)
R833-R850 ... YD oxidation by S3/S2 state of OEC; YDox reduction by S0 state of OEC
R1701-R1750 ... cooperation between 1st and 2nd PSII

1647. R797_1_2: iS1YpPHAB_1_2 [compartment_1_2] <=> S2YPHAB_1_2 [compartment_1_2]
   rate = k1_1647 * iS1YpPHAB_1_2 - k2_1647 * S2YPHAB_1_2
   with k1_1647 = 10000, k2_1647 = 0
1648. R798_1_2: iS1YpPHmAB_1_2 [compartment_1_2] <=> S2YPHmAB_1_2 [compartment_1_2]
   rate = k1_1648 * iS1YpPHmAB_1_2 - k2_1648 * S2YPHmAB_1_2
   with k1_1648 = 10000, k2_1648 = 0
1649. R799_1_2: iS1YpPHAmB_1_2 [compartment_1_2] <=> S2YPHAmB_1_2 [compartment_1_2]
   rate = k1_1649 * iS1YpPHAmB_1_2 - k2_1649 * S2YPHAmB_1_2
   with k1_1649 = 10000, k2_1649 = 0
1650. R800_1_2: iS1YpPHmAmB_1_2 [compartment_1_2] <=> S2YPHmAmB_1_2 [compartment_1_2]
   rate = k1_1650 * iS1YpPHmAmB_1_2 - k2_1650 * S2YPHmAmB_1_2
   with k1_1650 = 10000, k2_1650 = 0
1651. R801_1_2: iS1YpPHABm_1_2 [compartment_1_2] <=> S2YPHABm_1_2 [compartment_1_2]
   rate = k1_1651 * iS1YpPHABm_1_2 - k2_1651 * S2YPHABm_1_2
   with k1_1651 = 10000, k2_1651 = 0
1652. R802_1_2: iS1YpPHmABm_1_2 [compartment_1_2] <=> S2YPHmABm_1_2 [compartment_1_2]
   rate = k1_1652 * iS1YpPHmABm_1_2 - k2_1652 * S2YPHmABm_1_2
   with k1_1652 = 10000, k2_1652 = 0
1653. R803_1_2: iS1YpPHAmBm_1_2 [compartment_1_2] <=> S2YPHAmBm_1_2 [compartment_1_2]
   rate = k1_1653 * iS1YpPHAmBm_1_2 - k2_1653 * S2YPHAmBm_1_2
   with k1_1653 = 10000, k2_1653 = 0
1654. R804_1_2: iS1YpPHmAmBm_1_2 [compartment_1_2] <=> S2YPHmAmBm_1_2 [compartment_1_2]
   rate = k1_1654 * iS1YpPHmAmBm_1_2 - k2_1654 * S2YPHmAmBm_1_2
   with k1_1654 = 10000, k2_1654 = 0
1655. R805_1_2: iS1YpPHABmm_1_2 [compartment_1_2] <=> S2YPHABmm_1_2 [compartment_1_2]
   rate = k1_1655 * iS1YpPHABmm_1_2 - k2_1655 * S2YPHABmm_1_2
   with k1_1655 = 10000, k2_1655 = 0
1656. R806_1_2: iS1YpPHmABmm_1_2 [compartment_1_2] <=> S2YPHmABmm_1_2 [compartment_1_2]
   rate = k1_1656 * iS1YpPHmABmm_1_2 - k2_1656 * S2YPHmABmm_1_2
   with k1_1656 = 10000, k2_1656 = 0
1657. R807_1_2: iS1YpPHAmBmm_1_2 [compartment_1_2] <=> S2YPHAmBmm_1_2 [compartment_1_2]
   rate = k1_1657 * iS1YpPHAmBmm_1_2 - k2_1657 * S2YPHAmBmm_1_2
   with k1_1657 = 10000, k2_1657 = 0
1658. R808_1_2: iS1YpPHmAmBmm_1_2 [compartment_1_2] <=> S2YPHmAmBmm_1_2 [compartment_1_2]
   rate = k1_1658 * iS1YpPHmAmBmm_1_2 - k2_1658 * S2YPHmAmBmm_1_2
   with k1_1658 = 10000, k2_1658 = 0
1659. R809_1_2: iS2YpPHAB_1_2 [compartment_1_2] <=> S3YPHAB_1_2 [compartment_1_2]
   rate = k1_1659 * iS2YpPHAB_1_2 - k2_1659 * S3YPHAB_1_2
   with k1_1659 = 3330, k2_1659 = 0
1660. R810_1_2: iS2YpPHmAB_1_2 [compartment_1_2] <=> S3YPHmAB_1_2 [compartment_1_2]
   rate = k1_1660 * iS2YpPHmAB_1_2 - k2_1660 * S3YPHmAB_1_2
   with k1_1660 = 3330, k2_1660 = 0
1661. R811_1_2: iS2YpPHAmB_1_2 [compartment_1_2] <=> S3YPHAmB_1_2 [compartment_1_2]
   rate = k1_1661 * iS2YpPHAmB_1_2 - k2_1661 * S3YPHAmB_1_2
   with k1_1661 = 3330, k2_1661 = 0
1662. R812_1_2: iS2YpPHmAmB_1_2 [compartment_1_2] <=> S3YPHmAmB_1_2 [compartment_1_2]
   rate = k1_1662 * iS2YpPHmAmB_1_2 - k2_1662 * S3YPHmAmB_1_2
   with k1_1662 = 3330, k2_1662 = 0
1663. R813_1_2: iS2YpPHABm_1_2 [compartment_1_2] <=> S3YPHABm_1_2 [compartment_1_2]
   rate = k1_1663 * iS2YpPHABm_1_2 - k2_1663 * S3YPHABm_1_2
   with k1_1663 = 3330, k2_1663 = 0
1664. R814_1_2: iS2YpPHmABm_1_2 [compartment_1_2] <=> S3YPHmABm_1_2 [compartment_1_2]
   rate = k1_1664 * iS2YpPHmABm_1_2 - k2_1664 * S3YPHmABm_1_2
   with k1_1664 = 3330, k2_1664 = 0
1665. R815_1_2: iS2YpPHAmBm_1_2 [compartment_1_2] <=> S3YPHAmBm_1_2 [compartment_1_2]
   rate = k1_1665 * iS2YpPHAmBm_1_2 - k2_1665 * S3YPHAmBm_1_2
   with k1_1665 = 3330, k2_1665 = 0
1666. R816_1_2: iS2YpPHmAmBm_1_2 [compartment_1_2] <=> S3YPHmAmBm_1_2 [compartment_1_2]
   rate = k1_1666 * iS2YpPHmAmBm_1_2 - k2_1666 * S3YPHmAmBm_1_2
   with k1_1666 = 3330, k2_1666 = 0
1667. R817_1_2: iS2YpPHABmm_1_2 [compartment_1_2] <=> S3YPHABmm_1_2 [compartment_1_2]
   rate = k1_1667 * iS2YpPHABmm_1_2 - k2_1667 * S3YPHABmm_1_2
   with k1_1667 = 3330, k2_1667 = 0
1668. R818_1_2: iS2YpPHmABmm_1_2 [compartment_1_2] <=> S3YPHmABmm_1_2 [compartment_1_2]
   rate = k1_1668 * iS2YpPHmABmm_1_2 - k2_1668 * S3YPHmABmm_1_2
   with k1_1668 = 3330, k2_1668 = 0
1669. R819_1_2: iS2YpPHAmBmm_1_2 [compartment_1_2] <=> S3YPHAmBmm_1_2 [compartment_1_2]
   rate = k1_1669 * iS2YpPHAmBmm_1_2 - k2_1669 * S3YPHAmBmm_1_2
   with k1_1669 = 3330, k2_1669 = 0
1670. R820_1_2: iS2YpPHmAmBmm_1_2 [compartment_1_2] <=> S3YPHmAmBmm_1_2 [compartment_1_2]
   rate = k1_1670 * iS2YpPHmAmBmm_1_2 - k2_1670 * S3YPHmAmBmm_1_2
   with k1_1670 = 3330, k2_1670 = 0
1671. R821_1_2: iS3YpPHAB_1_2 [compartment_1_2] <=> S0YPHAB_1_2 [compartment_1_2]
   rate = k1_1671 * iS3YpPHAB_1_2 - k2_1671 * S0YPHAB_1_2
   with k1_1671 = 1000, k2_1671 = 0
1672. R822_1_2: iS3YpPHmAB_1_2 [compartment_1_2] <=> S0YPHmAB_1_2 [compartment_1_2]
   rate = k1_1672 * iS3YpPHmAB_1_2 - k2_1672 * S0YPHmAB_1_2
   with k1_1672 = 1000, k2_1672 = 0
1673. R823_1_2: iS3YpPHAmB_1_2 [compartment_1_2] <=> S0YPHAmB_1_2 [compartment_1_2]
   rate = k1_1673 * iS3YpPHAmB_1_2 - k2_1673 * S0YPHAmB_1_2
   with k1_1673 = 1000, k2_1673 = 0
1674. R824_1_2: iS3YpPHmAmB_1_2 [compartment_1_2] <=> S0YPHmAmB_1_2 [compartment_1_2]
   rate = k1_1674 * iS3YpPHmAmB_1_2 - k2_1674 * S0YPHmAmB_1_2
   with k1_1674 = 1000, k2_1674 = 0
1675. R825_1_2: iS3YpPHABm_1_2 [compartment_1_2] <=> S0YPHABm_1_2 [compartment_1_2]
   rate = k1_1675 * iS3YpPHABm_1_2 - k2_1675 * S0YPHABm_1_2
   with k1_1675 = 1000, k2_1675 = 0
1676. R826_1_2: iS3YpPHmABm_1_2 [compartment_1_2] <=> S0YPHmABm_1_2 [compartment_1_2]
   rate = k1_1676 * iS3YpPHmABm_1_2 - k2_1676 * S0YPHmABm_1_2
   with k1_1676 = 1000, k2_1676 = 0
1677. R827_1_2: iS3YpPHAmBm_1_2 [compartment_1_2] <=> S0YPHAmBm_1_2 [compartment_1_2]
   rate = k1_1677 * iS3YpPHAmBm_1_2 - k2_1677 * S0YPHAmBm_1_2
   with k1_1677 = 1000, k2_1677 = 0
1678. R828_1_2: iS3YpPHmAmBm_1_2 [compartment_1_2] <=> S0YPHmAmBm_1_2 [compartment_1_2]
   rate = k1_1678 * iS3YpPHmAmBm_1_2 - k2_1678 * S0YPHmAmBm_1_2
   with k1_1678 = 1000, k2_1678 = 0
1679. R829_1_2: iS3YpPHABmm_1_2 [compartment_1_2] <=> S0YPHABmm_1_2 [compartment_1_2]
   rate = k1_1679 * iS3YpPHABmm_1_2 - k2_1679 * S0YPHABmm_1_2
   with k1_1679 = 1000, k2_1679 = 0
1680. R830_1_2: iS3YpPHmABmm_1_2 [compartment_1_2] <=> S0YPHmABmm_1_2 [compartment_1_2]
   rate = k1_1680 * iS3YpPHmABmm_1_2 - k2_1680 * S0YPHmABmm_1_2
   with k1_1680 = 1000, k2_1680 = 0
1681. R831_1_2: iS3YpPHAmBmm_1_2 [compartment_1_2] <=> S0YPHAmBmm_1_2 [compartment_1_2]
   rate = k1_1681 * iS3YpPHAmBmm_1_2 - k2_1681 * S0YPHAmBmm_1_2
   with k1_1681 = 1000, k2_1681 = 0
1682. R832_1_2: iS3YpPHmAmBmm_1_2 [compartment_1_2] <=> S0YPHmAmBmm_1_2 [compartment_1_2]
   rate = k1_1682 * iS3YpPHmAmBmm_1_2 - k2_1682 * S0YPHmAmBmm_1_2
   with k1_1682 = 1000, k2_1682 = 0
1683. R833_1_2: S3YPHAB_1_2 [compartment_1_2] + YD_1_2 [compartment_1_2] <=> S2YPHAB_1_2 [compartment_1_2] + YDox_1_2 [compartment_1_2]
   rate = k1_1683 * S3YPHAB_1_2 * YD_1_2 - k2_1683 * S2YPHAB_1_2 * YDox_1_2
   with k1_1683 = 1.25, k2_1683 = 0
1684. R834_1_2: S3YPHAmB_1_2 [compartment_1_2] + YD_1_2 [compartment_1_2] <=> S2YPHAmB_1_2 [compartment_1_2] + YDox_1_2 [compartment_1_2]
   rate = k1_1684 * S3YPHAmB_1_2 * YD_1_2 - k2_1684 * S2YPHAmB_1_2 * YDox_1_2
   with k1_1684 = 1.25, k2_1684 = 0
1685. R835_1_2: S3YPHABm_1_2 [compartment_1_2] + YD_1_2 [compartment_1_2] <=> S2YPHABm_1_2 [compartment_1_2] + YDox_1_2 [compartment_1_2]
   rate = k1_1685 * S3YPHABm_1_2 * YD_1_2 - k2_1685 * S2YPHABm_1_2 * YDox_1_2
   with k1_1685 = 1.25, k2_1685 = 0
1686. R836_1_2: S3YPHAmBm_1_2 [compartment_1_2] + YD_1_2 [compartment_1_2] <=> S2YPHAmBm_1_2 [compartment_1_2] + YDox_1_2 [compartment_1_2]
   rate = k1_1686 * S3YPHAmBm_1_2 * YD_1_2 - k2_1686 * S2YPHAmBm_1_2 * YDox_1_2
   with k1_1686 = 1.25, k2_1686 = 0
1687. R837_1_2: S3YPHABmm_1_2 [compartment_1_2] + YD_1_2 [compartment_1_2] <=> S2YPHABmm_1_2 [compartment_1_2] + YDox_1_2 [compartment_1_2]
   rate = k1_1687 * S3YPHABmm_1_2 * YD_1_2 - k2_1687 * S2YPHABmm_1_2 * YDox_1_2
   with k1_1687 = 1.25, k2_1687 = 0
1688. R838_1_2: S3YPHAmBmm_1_2 [compartment_1_2] + YD_1_2 [compartment_1_2] <=> S2YPHAmBmm_1_2 [compartment_1_2] + YDox_1_2 [compartment_1_2]
   rate = k1_1688 * S3YPHAmBmm_1_2 * YD_1_2 - k2_1688 * S2YPHAmBmm_1_2 * YDox_1_2
   with k1_1688 = 1.25, k2_1688 = 0
1689. R839_1_2: S2YPHAB_1_2 [compartment_1_2] + YD_1_2 [compartment_1_2] <=> S1YPHAB_1_2 [compartment_1_2] + YDox_1_2 [compartment_1_2]
   rate = k1_1689 * S2YPHAB_1_2 * YD_1_2 - k2_1689 * S1YPHAB_1_2 * YDox_1_2
   with k1_1689 = 2.14, k2_1689 = 0
1690. R840_1_2: S2YPHAmB_1_2 [compartment_1_2] + YD_1_2 [compartment_1_2] <=> S1YPHAmB_1_2 [compartment_1_2] + YDox_1_2 [compartment_1_2]
   rate = k1_1690 * S2YPHAmB_1_2 * YD_1_2 - k2_1690 * S1YPHAmB_1_2 * YDox_1_2
   with k1_1690 = 2.14, k2_1690 = 0
1691. R841_1_2: S2YPHABm_1_2 [compartment_1_2] + YD_1_2 [compartment_1_2] <=> S1YPHABm_1_2 [compartment_1_2] + YDox_1_2 [compartment_1_2]
   rate = k1_1691 * S2YPHABm_1_2 * YD_1_2 - k2_1691 * S1YPHABm_1_2 * YDox_1_2
   with k1_1691 = 2.14, k2_1691 = 0
1692. R842_1_2: S2YPHAmBm_1_2 [compartment_1_2] + YD_1_2 [compartment_1_2] <=> S1YPHAmBm_1_2 [compartment_1_2] + YDox_1_2 [compartment_1_2]
   rate = k1_1692 * S2YPHAmBm_1_2 * YD_1_2 - k2_1692 * S1YPHAmBm_1_2 * YDox_1_2
   with k1_1692 = 2.14, k2_1692 = 0
1693. R843_1_2: S2YPHABmm_1_2 [compartment_1_2] + YD_1_2 [compartment_1_2] <=> S1YPHABmm_1_2 [compartment_1_2] + YDox_1_2 [compartment_1_2]
   rate = k1_1693 * S2YPHABmm_1_2 * YD_1_2 - k2_1693 * S1YPHABmm_1_2 * YDox_1_2
   with k1_1693 = 2.14, k2_1693 = 0
1694. R844_1_2: S2YPHAmBmm_1_2 [compartment_1_2] + YD_1_2 [compartment_1_2] <=> S1YPHAmBmm_1_2 [compartment_1_2] + YDox_1_2 [compartment_1_2]
   rate = k1_1694 * S2YPHAmBmm_1_2 * YD_1_2 - k2_1694 * S1YPHAmBmm_1_2 * YDox_1_2
   with k1_1694 = 2.14, k2_1694 = 0
1695. R845_1_2: S0YPHAB_1_2 [compartment_1_2] + YDox_1_2 [compartment_1_2] <=> S1YPHAB_1_2 [compartment_1_2] + YD_1_2 [compartment_1_2]
   rate = k1_1695 * S0YPHAB_1_2 * YDox_1_2 - k2_1695 * S1YPHAB_1_2 * YD_1_2
   with k1_1695 = 0.00037, k2_1695 = 0
1696. R846_1_2: S0YPHAmB_1_2 [compartment_1_2] + YDox_1_2 [compartment_1_2] <=> S1YPHAmB_1_2 [compartment_1_2] + YD_1_2 [compartment_1_2]
   rate = k1_1696 * S0YPHAmB_1_2 * YDox_1_2 - k2_1696 * S1YPHAmB_1_2 * YD_1_2
   with k1_1696 = 0.00037, k2_1696 = 0
1697. R847_1_2: S0YPHABm_1_2 [compartment_1_2] + YDox_1_2 [compartment_1_2] <=> S1YPHABm_1_2 [compartment_1_2] + YD_1_2 [compartment_1_2]
   rate = k1_1697 * S0YPHABm_1_2 * YDox_1_2 - k2_1697 * S1YPHABm_1_2 * YD_1_2
   with k1_1697 = 0.00037, k2_1697 = 0
1698. R848_1_2: S0YPHAmBm_1_2 [compartment_1_2] + YDox_1_2 [compartment_1_2] <=> S1YPHAmBm_1_2 [compartment_1_2] + YD_1_2 [compartment_1_2]
   rate = k1_1698 * S0YPHAmBm_1_2 * YDox_1_2 - k2_1698 * S1YPHAmBm_1_2 * YD_1_2
   with k1_1698 = 0.00037, k2_1698 = 0
1699. R849_1_2: S0YPHABmm_1_2 [compartment_1_2] + YDox_1_2 [compartment_1_2] <=> S1YPHABmm_1_2 [compartment_1_2] + YD_1_2 [compartment_1_2]
   rate = k1_1699 * S0YPHABmm_1_2 * YDox_1_2 - k2_1699 * S1YPHABmm_1_2 * YD_1_2
   with k1_1699 = 0.00037, k2_1699 = 0
1700. R850_1_2: S0YPHAmBmm_1_2 [compartment_1_2] + YDox_1_2 [compartment_1_2] <=> S1YPHAmBmm_1_2 [compartment_1_2] + YD_1_2 [compartment_1_2]
   rate = k1_1700 * S0YPHAmBmm_1_2 * YDox_1_2 - k2_1700 * S1YPHAmBmm_1_2 * YD_1_2
   with k1_1700 = 0.00037, k2_1700 = 0
1701. R1701: iS1YpPHAB_1_1 [compartment_1_1] + S2YPHAB_1_2 [compartment_1_2] <=> S1YPHAB_1_1 [compartment_1_1] + S2YPpHAB_1_2 [compartment_1_2]
   rate = k1_1701 * iS1YpPHAB_1_1 * S2YPHAB_1_2 - k2_1701 * S1YPHAB_1_1 * S2YPpHAB_1_2
   with k1_1701 = 3300, k2_1701 = 0
1702. R1702: iS1YpPHAB_1_1 [compartment_1_1] + S2YPHAmB_1_2 [compartment_1_2] <=> S1YPHAB_1_1 [compartment_1_1] + S2YPpHAmB_1_2 [compartment_1_2]
   rate = k1_1702 * iS1YpPHAB_1_1 * S2YPHAmB_1_2 - k2_1702 * S1YPHAB_1_1 * S2YPpHAmB_1_2
   with k1_1702 = 3300, k2_1702 = 0
1703. R1703: iS1YpPHAB_1_1 [compartment_1_1] + S2YPHABm_1_2 [compartment_1_2] <=> S1YPHAB_1_1 [compartment_1_1] + S2YPpHABm_1_2 [compartment_1_2]
   rate = k1_1703 * iS1YpPHAB_1_1 * S2YPHABm_1_2 - k2_1703 * S1YPHAB_1_1 * S2YPpHABm_1_2
   with k1_1703 = 3300, k2_1703 = 0
1704. R1704: iS1YpPHAB_1_1 [compartment_1_1] + S2YPHAmBm_1_2 [compartment_1_2] <=> S1YPHAB_1_1 [compartment_1_1] + S2YPpHAmBm_1_2 [compartment_1_2]
   rate = k1_1704 * iS1YpPHAB_1_1 * S2YPHAmBm_1_2 - k2_1704 * S1YPHAB_1_1 * S2YPpHAmBm_1_2
   with k1_1704 = 3300, k2_1704 = 0
1705. R1705: iS1YpPHAB_1_1 [compartment_1_1] + S2YPHABmm_1_2 [compartment_1_2] <=> S1YPHAB_1_1 [compartment_1_1] + S2YPpHABmm_1_2 [compartment_1_2]
   rate = k1_1705 * iS1YpPHAB_1_1 * S2YPHABmm_1_2 - k2_1705 * S1YPHAB_1_1 * S2YPpHABmm_1_2
   with k1_1705 = 3300, k2_1705 = 0
1706. R1706: iS1YpPHAmB_1_1 [compartment_1_1] + S2YPHAB_1_2 [compartment_1_2] <=> S1YPHAmB_1_1 [compartment_1_1] + S2YPpHAB_1_2 [compartment_1_2]
   rate = k1_1706 * iS1YpPHAmB_1_1 * S2YPHAB_1_2 - k2_1706 * S1YPHAmB_1_1 * S2YPpHAB_1_2
   with k1_1706 = 3300, k2_1706 = 0
1707. R1707: iS1YpPHAmB_1_1 [compartment_1_1] + S2YPHAmB_1_2 [compartment_1_2] <=> S1YPHAmB_1_1 [compartment_1_1] + S2YPpHAmB_1_2 [compartment_1_2]
   rate = k1_1707 * iS1YpPHAmB_1_1 * S2YPHAmB_1_2 - k2_1707 * S1YPHAmB_1_1 * S2YPpHAmB_1_2
   with k1_1707 = 3300, k2_1707 = 0
1708. R1708: iS1YpPHAmB_1_1 [compartment_1_1] + S2YPHABm_1_2 [compartment_1_2] <=> S1YPHAmB_1_1 [compartment_1_1] + S2YPpHABm_1_2 [compartment_1_2]
   rate = k1_1708 * iS1YpPHAmB_1_1 * S2YPHABm_1_2 - k2_1708 * S1YPHAmB_1_1 * S2YPpHABm_1_2
   with k1_1708 = 3300, k2_1708 = 0
1709. R1709: iS1YpPHAmB_1_1 [compartment_1_1] + S2YPHAmBm_1_2 [compartment_1_2] <=> S1YPHAmB_1_1 [compartment_1_1] + S2YPpHAmBm_1_2 [compartment_1_2]
   rate = k1_1709 * iS1YpPHAmB_1_1 * S2YPHAmBm_1_2 - k2_1709 * S1YPHAmB_1_1 * S2YPpHAmBm_1_2
   with k1_1709 = 3300, k2_1709 = 0
1710. R1710: iS1YpPHAmB_1_1 [compartment_1_1] + S2YPHABmm_1_2 [compartment_1_2] <=> S1YPHAmB_1_1 [compartment_1_1] + S2YPpHABmm_1_2 [compartment_1_2]
   rate = k1_1710 * iS1YpPHAmB_1_1 * S2YPHABmm_1_2 - k2_1710 * S1YPHAmB_1_1 * S2YPpHABmm_1_2
   with k1_1710 = 3300, k2_1710 = 0
1711. R1711: iS1YpPHABm_1_1 [compartment_1_1] + S2YPHAB_1_2 [compartment_1_2] <=> S1YPHABm_1_1 [compartment_1_1] + S2YPpHAB_1_2 [compartment_1_2]
   rate = k1_1711 * iS1YpPHABm_1_1 * S2YPHAB_1_2 - k2_1711 * S1YPHABm_1_1 * S2YPpHAB_1_2
   with k1_1711 = 3300, k2_1711 = 0
1712. R1712: iS1YpPHABm_1_1 [compartment_1_1] + S2YPHAmB_1_2 [compartment_1_2] <=> S1YPHABm_1_1 [compartment_1_1] + S2YPpHAmB_1_2 [compartment_1_2]
   rate = k1_1712 * iS1YpPHABm_1_1 * S2YPHAmB_1_2 - k2_1712 * S1YPHABm_1_1 * S2YPpHAmB_1_2
   with k1_1712 = 3300, k2_1712 = 0
1713. R1713: iS1YpPHABm_1_1 [compartment_1_1] + S2YPHABm_1_2 [compartment_1_2] <=> S1YPHABm_1_1 [compartment_1_1] + S2YPpHABm_1_2 [compartment_1_2]
   rate = k1_1713 * iS1YpPHABm_1_1 * S2YPHABm_1_2 - k2_1713 * S1YPHABm_1_1 * S2YPpHABm_1_2
   with k1_1713 = 3300, k2_1713 = 0
1714. R1714: iS1YpPHABm_1_1 [compartment_1_1] + S2YPHAmBm_1_2 [compartment_1_2] <=> S1YPHABm_1_1 [compartment_1_1] + S2YPpHAmBm_1_2 [compartment_1_2]
   rate = k1_1714 * iS1YpPHABm_1_1 * S2YPHAmBm_1_2 - k2_1714 * S1YPHABm_1_1 * S2YPpHAmBm_1_2
   with k1_1714 = 3300, k2_1714 = 0
1715. R1715: iS1YpPHABm_1_1 [compartment_1_1] + S2YPHABmm_1_2 [compartment_1_2] <=> S1YPHABm_1_1 [compartment_1_1] + S2YPpHABmm_1_2 [compartment_1_2]
   rate = k1_1715 * iS1YpPHABm_1_1 * S2YPHABmm_1_2 - k2_1715 * S1YPHABm_1_1 * S2YPpHABmm_1_2
   with k1_1715 = 3300, k2_1715 = 0
1716. R1716: iS1YpPHAmBm_1_1 [compartment_1_1] + S2YPHAB_1_2 [compartment_1_2] <=> S1YPHAmBm_1_1 [compartment_1_1] + S2YPpHAB_1_2 [compartment_1_2]
   rate = k1_1716 * iS1YpPHAmBm_1_1 * S2YPHAB_1_2 - k2_1716 * S1YPHAmBm_1_1 * S2YPpHAB_1_2
   with k1_1716 = 3300, k2_1716 = 0
1717. R1717: iS1YpPHAmBm_1_1 [compartment_1_1] + S2YPHAmB_1_2 [compartment_1_2] <=> S1YPHAmBm_1_1 [compartment_1_1] + S2YPpHAmB_1_2 [compartment_1_2]
   rate = k1_1717 * iS1YpPHAmBm_1_1 * S2YPHAmB_1_2 - k2_1717 * S1YPHAmBm_1_1 * S2YPpHAmB_1_2
   with k1_1717 = 3300, k2_1717 = 0
1718. R1718: iS1YpPHAmBm_1_1 [compartment_1_1] + S2YPHABm_1_2 [compartment_1_2] <=> S1YPHAmBm_1_1 [compartment_1_1] + S2YPpHABm_1_2 [compartment_1_2]
   rate = k1_1718 * iS1YpPHAmBm_1_1 * S2YPHABm_1_2 - k2_1718 * S1YPHAmBm_1_1 * S2YPpHABm_1_2
   with k1_1718 = 3300, k2_1718 = 0
1719. R1719: iS1YpPHAmBm_1_1 [compartment_1_1] + S2YPHAmBm_1_2 [compartment_1_2] <=> S1YPHAmBm_1_1 [compartment_1_1] + S2YPpHAmBm_1_2 [compartment_1_2]
   rate = k1_1719 * iS1YpPHAmBm_1_1 * S2YPHAmBm_1_2 - k2_1719 * S1YPHAmBm_1_1 * S2YPpHAmBm_1_2
   with k1_1719 = 3300, k2_1719 = 0
1720. R1720: iS1YpPHAmBm_1_1 [compartment_1_1] + S2YPHABmm_1_2 [compartment_1_2] <=> S1YPHAmBm_1_1 [compartment_1_1] + S2YPpHABmm_1_2 [compartment_1_2]
   rate = k1_1720 * iS1YpPHAmBm_1_1 * S2YPHABmm_1_2 - k2_1720 * S1YPHAmBm_1_1 * S2YPpHABmm_1_2
   with k1_1720 = 3300, k2_1720 = 0
1721. R1721: iS1YpPHABmm_1_1 [compartment_1_1] + S2YPHAB_1_2 [compartment_1_2] <=> S1YPHABmm_1_1 [compartment_1_1] + S2YPpHAB_1_2 [compartment_1_2]
   rate = k1_1721 * iS1YpPHABmm_1_1 * S2YPHAB_1_2 - k2_1721 * S1YPHABmm_1_1 * S2YPpHAB_1_2
   with k1_1721 = 3300, k2_1721 = 0
1722. R1722: iS1YpPHABmm_1_1 [compartment_1_1] + S2YPHAmB_1_2 [compartment_1_2] <=> S1YPHABmm_1_1 [compartment_1_1] + S2YPpHAmB_1_2 [compartment_1_2]
   rate = k1_1722 * iS1YpPHABmm_1_1 * S2YPHAmB_1_2 - k2_1722 * S1YPHABmm_1_1 * S2YPpHAmB_1_2
   with k1_1722 = 3300, k2_1722 = 0
1723. R1723: iS1YpPHABmm_1_1 [compartment_1_1] + S2YPHABm_1_2 [compartment_1_2] <=> S1YPHABmm_1_1 [compartment_1_1] + S2YPpHABm_1_2 [compartment_1_2]
   rate = k1_1723 * iS1YpPHABmm_1_1 * S2YPHABm_1_2 - k2_1723 * S1YPHABmm_1_1 * S2YPpHABm_1_2
   with k1_1723 = 3300, k2_1723 = 0
1724. R1724: iS1YpPHABmm_1_1 [compartment_1_1] + S2YPHAmBm_1_2 [compartment_1_2] <=> S1YPHABmm_1_1 [compartment_1_1] + S2YPpHAmBm_1_2 [compartment_1_2]
   rate = k1_1724 * iS1YpPHABmm_1_1 * S2YPHAmBm_1_2 - k2_1724 * S1YPHABmm_1_1 * S2YPpHAmBm_1_2
   with k1_1724 = 3300, k2_1724 = 0
1725. R1725: iS1YpPHABmm_1_1 [compartment_1_1] + S2YPHABmm_1_2 [compartment_1_2] <=> S1YPHABmm_1_1 [compartment_1_1] + S2YPpHABmm_1_2 [compartment_1_2]
   rate = k1_1725 * iS1YpPHABmm_1_1 * S2YPHABmm_1_2 - k2_1725 * S1YPHABmm_1_1 * S2YPpHABmm_1_2
   with k1_1725 = 3300, k2_1725 = 0
1726. R1726: S2YPHAB_1_1 [compartment_1_1] + iS1YpPHAB_1_2 [compartment_1_2] <=> S2YPpHAB_1_1 [compartment_1_1] + S1YPHAB_1_2 [compartment_1_2]
   rate = k1_1726 * iS1YpPHAB_1_2 * S2YPHAB_1_1 - k2_1726 * S1YPHAB_1_2 * S2YPpHAB_1_1
   with k1_1726 = 3300, k2_1726 = 0
1727. R1727: S2YPHAmB_1_1 [compartment_1_1] + iS1YpPHAB_1_2 [compartment_1_2] <=> S2YPpHAmB_1_1 [compartment_1_1] + S1YPHAB_1_2 [compartment_1_2]
   rate = k1_1727 * iS1YpPHAB_1_2 * S2YPHAmB_1_1 - k2_1727 * S1YPHAB_1_2 * S2YPpHAmB_1_1
   with k1_1727 = 3300, k2_1727 = 0
1728. R1728: S2YPHABm_1_1 [compartment_1_1] + iS1YpPHAB_1_2 [compartment_1_2] <=> S2YPpHABm_1_1 [compartment_1_1] + S1YPHAB_1_2 [compartment_1_2]
   rate = k1_1728 * iS1YpPHAB_1_2 * S2YPHABm_1_1 - k2_1728 * S1YPHAB_1_2 * S2YPpHABm_1_1
   with k1_1728 = 3300, k2_1728 = 0
1729. R1729: S2YPHAmBm_1_1 [compartment_1_1] + iS1YpPHAB_1_2 [compartment_1_2] <=> S2YPpHAmBm_1_1 [compartment_1_1] + S1YPHAB_1_2 [compartment_1_2]
   rate = k1_1729 * iS1YpPHAB_1_2 * S2YPHAmBm_1_1 - k2_1729 * S1YPHAB_1_2 * S2YPpHAmBm_1_1
   with k1_1729 = 3300, k2_1729 = 0
1730. R1730: S2YPHABmm_1_1 [compartment_1_1] + iS1YpPHAB_1_2 [compartment_1_2] <=> S2YPpHABmm_1_1 [compartment_1_1] + S1YPHAB_1_2 [compartment_1_2]
   rate = k1_1730 * iS1YpPHAB_1_2 * S2YPHABmm_1_1 - k2_1730 * S1YPHAB_1_2 * S2YPpHABmm_1_1
   with k1_1730 = 3300, k2_1730 = 0
1731. R1731: S2YPHAB_1_1 [compartment_1_1] + iS1YpPHAmB_1_2 [compartment_1_2] <=> S2YPpHAB_1_1 [compartment_1_1] + S1YPHAmB_1_2 [compartment_1_2]
   rate = k1_1731 * iS1YpPHAmB_1_2 * S2YPHAB_1_1 - k2_1731 * S1YPHAmB_1_2 * S2YPpHAB_1_1
   with k1_1731 = 3300, k2_1731 = 0
1732. R1732: S2YPHAmB_1_1 [compartment_1_1] + iS1YpPHAmB_1_2 [compartment_1_2] <=> S2YPpHAmB_1_1 [compartment_1_1] + S1YPHAmB_1_2 [compartment_1_2]
   rate = k1_1732 * iS1YpPHAmB_1_2 * S2YPHAmB_1_1 - k2_1732 * S1YPHAmB_1_2 * S2YPpHAmB_1_1
   with k1_1732 = 3300, k2_1732 = 0
1733. R1733: S2YPHABm_1_1 [compartment_1_1] + iS1YpPHAmB_1_2 [compartment_1_2] <=> S2YPpHABm_1_1 [compartment_1_1] + S1YPHAmB_1_2 [compartment_1_2]
   rate = k1_1733 * iS1YpPHAmB_1_2 * S2YPHABm_1_1 - k2_1733 * S1YPHAmB_1_2 * S2YPpHABm_1_1
   with k1_1733 = 3300, k2_1733 = 0
1734. R1734: S2YPHAmBm_1_1 [compartment_1_1] + iS1YpPHAmB_1_2 [compartment_1_2] <=> S2YPpHAmBm_1_1 [compartment_1_1] + S1YPHAmB_1_2 [compartment_1_2]
   rate = k1_1734 * iS1YpPHAmB_1_2 * S2YPHAmBm_1_1 - k2_1734 * S1YPHAmB_1_2 * S2YPpHAmBm_1_1
   with k1_1734 = 3300, k2_1734 = 0
1735. R1735: S2YPHABmm_1_1 [compartment_1_1] + iS1YpPHAmB_1_2 [compartment_1_2] <=> S2YPpHABmm_1_1 [compartment_1_1] + S1YPHAmB_1_2 [compartment_1_2]
   rate = k1_1735 * iS1YpPHAmB_1_2 * S2YPHABmm_1_1 - k2_1735 * S1YPHAmB_1_2 * S2YPpHABmm_1_1
   with k1_1735 = 3300, k2_1735 = 0
1736. R1736: S2YPHAB_1_1 [compartment_1_1] + iS1YpPHABm_1_2 [compartment_1_2] <=> S2YPpHAB_1_1 [compartment_1_1] + S1YPHABm_1_2 [compartment_1_2]
   rate = k1_1736 * iS1YpPHABm_1_2 * S2YPHAB_1_1 - k2_1736 * S1YPHABm_1_2 * S2YPpHAB_1_1
   with k1_1736 = 3300, k2_1736 = 0
1737. R1737: S2YPHAmB_1_1 [compartment_1_1] + iS1YpPHABm_1_2 [compartment_1_2] <=> S2YPpHAmB_1_1 [compartment_1_1] + S1YPHABm_1_2 [compartment_1_2]
   rate = k1_1737 * iS1YpPHABm_1_2 * S2YPHAmB_1_1 - k2_1737 * S1YPHABm_1_2 * S2YPpHAmB_1_1
   with k1_1737 = 3300, k2_1737 = 0
1738. R1738: S2YPHABm_1_1 [compartment_1_1] + iS1YpPHABm_1_2 [compartment_1_2] <=> S2YPpHABm_1_1 [compartment_1_1] + S1YPHABm_1_2 [compartment_1_2]
   rate = k1_1738 * iS1YpPHABm_1_2 * S2YPHABm_1_1 - k2_1738 * S1YPHABm_1_2 * S2YPpHABm_1_1
   with k1_1738 = 3300, k2_1738 = 0
1739. R1739: S2YPHAmBm_1_1 [compartment_1_1] + iS1YpPHABm_1_2 [compartment_1_2] <=> S2YPpHAmBm_1_1 [compartment_1_1] + S1YPHABm_1_2 [compartment_1_2]
   rate = k1_1739 * iS1YpPHABm_1_2 * S2YPHAmBm_1_1 - k2_1739 * S1YPHABm_1_2 * S2YPpHAmBm_1_1
   with k1_1739 = 3300, k2_1739 = 0
1740. R1740: S2YPHABmm_1_1 [compartment_1_1] + iS1YpPHABm_1_2 [compartment_1_2] <=> S2YPpHABmm_1_1 [compartment_1_1] + S1YPHABm_1_2 [compartment_1_2]
   rate = k1_1740 * iS1YpPHABm_1_2 * S2YPHABmm_1_1 - k2_1740 * S1YPHABm_1_2 * S2YPpHABmm_1_1
   with k1_1740 = 3300, k2_1740 = 0
1741. R1741: S2YPHAB_1_1 [compartment_1_1] + iS1YpPHAmBm_1_2 [compartment_1_2] <=> S2YPpHAB_1_1 [compartment_1_1] + S1YPHAmBm_1_2 [compartment_1_2]
   rate = k1_1741 * iS1YpPHAmBm_1_2 * S2YPHAB_1_1 - k2_1741 * S1YPHAmBm_1_2 * S2YPpHAB_1_1
   with k1_1741 = 3300, k2_1741 = 0
1742. R1742: S2YPHAmB_1_1 [compartment_1_1] + iS1YpPHAmBm_1_2 [compartment_1_2] <=> S2YPpHAmB_1_1 [compartment_1_1] + S1YPHAmBm_1_2 [compartment_1_2]
   rate = k1_1742 * iS1YpPHAmBm_1_2 * S2YPHAmB_1_1 - k2_1742 * S1YPHAmBm_1_2 * S2YPpHAmB_1_1
   with k1_1742 = 3300, k2_1742 = 0
1743. R1743: S2YPHABm_1_1 [compartment_1_1] + iS1YpPHAmBm_1_2 [compartment_1_2] <=> S2YPpHABm_1_1 [compartment_1_1] + S1YPHAmBm_1_2 [compartment_1_2]
   rate = k1_1743 * iS1YpPHAmBm_1_2 * S2YPHABm_1_1 - k2_1743 * S1YPHAmBm_1_2 * S2YPpHABm_1_1
   with k1_1743 = 3300, k2_1743 = 0
1744. R1744: S2YPHAmBm_1_1 [compartment_1_1] + iS1YpPHAmBm_1_2 [compartment_1_2] <=> S2YPpHAmBm_1_1 [compartment_1_1] + S1YPHAmBm_1_2 [compartment_1_2]
   rate = k1_1744 * iS1YpPHAmBm_1_2 * S2YPHAmBm_1_1 - k2_1744 * S1YPHAmBm_1_2 * S2YPpHAmBm_1_1
   with k1_1744 = 3300, k2_1744 = 0
1745. R1745: S2YPHABmm_1_1 [compartment_1_1] + iS1YpPHAmBm_1_2 [compartment_1_2] <=> S2YPpHABmm_1_1 [compartment_1_1] + S1YPHAmBm_1_2 [compartment_1_2]
   rate = k1_1745 * iS1YpPHAmBm_1_2 * S2YPHABmm_1_1 - k2_1745 * S1YPHAmBm_1_2 * S2YPpHABmm_1_1
   with k1_1745 = 3300, k2_1745 = 0
1746. R1746: S2YPHAB_1_1 [compartment_1_1] + iS1YpPHABmm_1_2 [compartment_1_2] <=> S2YPpHAB_1_1 [compartment_1_1] + S1YPHABmm_1_2 [compartment_1_2]
   rate = k1_1746 * iS1YpPHABmm_1_2 * S2YPHAB_1_1 - k2_1746 * S1YPHABmm_1_2 * S2YPpHAB_1_1
   with k1_1746 = 3300, k2_1746 = 0
1747. R1747: S2YPHAmB_1_1 [compartment_1_1] + iS1YpPHABmm_1_2 [compartment_1_2] <=> S2YPpHAmB_1_1 [compartment_1_1] + S1YPHABmm_1_2 [compartment_1_2]
   rate = k1_1747 * iS1YpPHABmm_1_2 * S2YPHAmB_1_1 - k2_1747 * S1YPHABmm_1_2 * S2YPpHAmB_1_1
   with k1_1747 = 3300, k2_1747 = 0
1748. R1748: S2YPHABm_1_1 [compartment_1_1] + iS1YpPHABmm_1_2 [compartment_1_2] <=> S2YPpHABm_1_1 [compartment_1_1] + S1YPHABmm_1_2 [compartment_1_2]
   rate = k1_1748 * iS1YpPHABmm_1_2 * S2YPHABm_1_1 - k2_1748 * S1YPHABmm_1_2 * S2YPpHABm_1_1
   with k1_1748 = 3300, k2_1748 = 0
1749. R1749: S2YPHAmBm_1_1 [compartment_1_1] + iS1YpPHABmm_1_2 [compartment_1_2] <=> S2YPpHAmBm_1_1 [compartment_1_1] + S1YPHABmm_1_2 [compartment_1_2]
   rate = k1_1749 * iS1YpPHABmm_1_2 * S2YPHAmBm_1_1 - k2_1749 * S1YPHABmm_1_2 * S2YPpHAmBm_1_1
   with k1_1749 = 3300, k2_1749 = 0
1750. R1750: S2YPHABmm_1_1 [compartment_1_1] + iS1YpPHABmm_1_2 [compartment_1_2] <=> S2YPpHABmm_1_1 [compartment_1_1] + S1YPHABmm_1_2 [compartment_1_2]
   rate = k1_1750 * iS1YpPHABmm_1_2 * S2YPHABmm_1_1 - k2_1750 * S1YPHABmm_1_2 * S2YPpHABmm_1_1
   with k1_1750 = 3300, k2_1750 = 0